# THNSL1
Organism: Homo sapiens
Identifier: Q8IYQ7
Protein name: Threonine synthase-like 1

Regulation collected from pathway and interaction resources:
HIF1A (Hypoxia-inducible factor 1-alpha) regulates transcription of THNSL1 [HTRIdb; PMID 19828020]

Intercellular roles and location: intracellular